CDK9: pathway-derived functional interactions
Reactome functional interaction network. Organism: Homo sapiens.

- CDK9 acts on [catalysis, same complex, shared input] AFF4, CTDP1, EAF1, EAF2, ELL, ELL2, ELL3, GTF2F1, GTF2F2, ICE1, ICE2, INTS1, INTS10, INTS11, INTS12, INTS13, INTS14, INTS2, INTS3, INTS4, INTS5, INTS6, INTS7, INTS8, INTS9, MLLT1, MLLT3, NABP1, NABP2, NCBP1, NCBP2, NELFA, NELFB, NELFCD, NELFE, POLR2A, POLR2B, POLR2C, POLR2D, POLR2E, POLR2F, POLR2G, POLR2H, POLR2I, POLR2J, POLR2K, POLR2L, ZC3H8.
- CDK9 acts on [catalysis] SMAD2, SMAD3, SMAD4.
- CDK9 acts on and is acted on by [activation, catalysis, same complex, shared input] SUPT4H1, SUPT5H.
- CDK9 is acted on by [activation] PCF11, SSU72.
- CDK9 is functionally linked, without direction, to [same complex, shared input] CCNH, CCNK, CCNT1, CCNT2, CDC73, CDK12, CDK7, CTR9, ELOA, ELOA2, ELOB, ELOC, ERCC2, ERCC3, GTF2A1, GTF2A2, GTF2B, GTF2E1, GTF2E2, GTF2H1, GTF2H2, GTF2H3, GTF2H4, GTF2H5, IWS1, LEO1, MNAT1, PAF1, PHAX, POU2F1, POU2F2, RPAP2, RPRD1A, RPRD1B, RPRD2, RTF1, SKIC8, SNAPC1, SNAPC2, SNAPC3, SNAPC4, SNAPC5, SP1, SRRT, SSRP1, SUPT16H, SUPT6H, TAF11, TAF13, TAF5, TAF6, TAF8, TAF9, TBP, TCEA1, ZNF143.
- CDK9 is functionally linked, without direction, to [same complex] ESR1.